Pathway figure: Mitochondrial redox systems as central hubs in plant metabolism and signaling
Paper: Mitochondrial redox systems as central hubs in plant metabolism and signaling. Olivier Van Aken. Plant Physiol. 2021 May;186(1):36-52. PMC8154082, F1

Caption: Plant mitochondria as hubs in redox metabolism, signaling, and plant growth. Plant mitochondria have a typical structure consisting of an outer membrane, inner membrane, and intermembrane space (IMS). The IMM forms large folds called cristae. The MTL complex is important for the formation of cristae at the cristae junction, and potentially interacts with TOM and mtETC components. The cristae lumen is thought to be important for the concentration of protons and protein complexes, improving metabolic efficiency. The TCA cycle uses substrates derived from glycolysis, photosynthesis, and amino acid metabolism to reduce NAD(P)+ to NAD(P)H. NADH is used to drive the mitochondrial electron transport chain (Complexes I–IV and AOXs and NDs), consuming O2. The cyt c pathway drives proton translocation from the mitochondrial matrix into the IMS, which can flow back via ATP synthase (green complex) to produce ATP or via UCPs without producing ATP. ATP can be exported into the cytosol and acts as a major energy source for a variety of cellular processes. Reductant from photosynthesis is transported to the mitochondria via the malate valve, which may be important to dissipate excess reductant from photosynthesis via the TCA cycle and mtETC. Excess citrate may leave the mitochondria via the citrate valve to be used in cytosolic metabolism. Other TCA cycle intermediates can be exchanged with the cytosol via mitochondrial carrier proteins to support metabolism. A TP-3PGA shuttle is thought to export NADH/ATP equivalents from the chloroplast into the cytosol. The mtETC inevitably produces superoxide as a by-product, especially under stress, which is rapidly scavenged by MnSOD, producing H2O2. H2O2 is further reduced in the Asc-GSH cycle, or by other peroxidase systems such as GPXs and Prxs. These peroxidase systems are regenerated by the Trx/ NTR system, ultimately using NADPH as a reductant. Mitochondrial GRXs mainly play a role in Fe–S cluster protein biosynthesis. Some of the H2O2 may either enter or leave mitochondria (via VDAC or aquaporins), which may have a signaling role. The functional status of mitochondria is communicated to the cellular nucleus via MRR. A key pathway that is activated during mitochondrial dysfunction is mediated by ANAC017-related transcription factors, which are anchored into the endoplasmic reticulum membrane. Upon stress, the NAC transcription factors are thought to be released by proteases and regulate gene expression of alternative mtETC components and other mitochondrial dysfunction stimulon genes. Other ANAC017-independent retrograde pathways are also likely to be active and may steer mitochondrial biogenesis. Overall, plant mitochondria act as redox, metabolism, and signaling hubs that affect all aspects of plant development and stress response.
